# hepoxilin-epoxide hydrolase
EC 3.3.2.7
Class: Hydrolases > Acting on ether bonds > Ether hydrolases
Systematic name: (5Z,9E,14Z)-(8xi,11R,12S)-11,12-epoxy-8-hydroxyicosa-5,9,14-trienoate hydrolase
Also called: hepoxilin epoxide hydrolase; hepoxylin hydrolase; hepoxilin A3 hydrolase

[Reaction]
hepoxilin A3 + H2O = trioxilin A3

[Reactions in KEGG]
Hepoxilin A3 + H2O <=> Trioxilin A3 (R07036)
(5Z,9E,14Z)-(8xi,11R,12S)-11,12-Epoxy-8-hydroxyicosa-5,9,14-trienoic acid + H2O <=> (5Z,9E,14Z)-(8xi,11xi,12S)-8,11,12-Trihydroxyicosa-5,9,14-trienoate (R04609)

[Substrates]
hepoxilin A3; H2O

[Products]
trioxilin A3

[Pathways]
Arachidonic acid metabolism (map00590)

[Comment]
Converts hepoxilin A3 into trioxilin A3. Highly specific for the substrate, having only slight activity with other epoxides such as leukotriene A4 and styrene oxide [2]. Hepoxilin A3 is an hydroxy-epoxide derivative of arachidonic acid that is formed via the 12-lipoxygenase pathway [2]. It is probable that this enzyme plays a modulatory role in inflammation, vascular physiology, systemic glucose metabolism and neurological function [4]. In vertebrates, five epoxide-hydrolase enzymes have been identified to date: EC 3.3.2.6 (leukotriene-A4 hydrolase), EC 3.3.2.7 (hepoxilin-epoxide hydrolase), EC 3.3.2.9 (microsomal epoxide hydrolase), EC 3.3.2.10 (soluble epoxide hydrolase) and EC 3.3.2.11 (cholesterol 5,6-oxide hydrolase) [3].

[History]
EC 3.3.2.7 created 1992, modified 2006

[References]
Pace-Asciak CR. Formation and metabolism of hepoxilin A3 by the rat brain. Biochem Biophys Res Commun 151:493-8 (1988) PMID:3348791
Pace-Asciak CR and Lee WS. Purification of hepoxilin epoxide hydrolase from rat liver. J Biol Chem 264:9310-3 (1989) PMID:2722835
Fretland AJ and Omiecinski CJ. Epoxide hydrolases: biochemistry and molecular biology. Chem Biol Interact 129:41-59 (2000) PMID:11154734
Newman JW et al. Epoxide hydrolases: their roles and interactions with lipid metabolism. Prog Lipid Res 44:1-51 (2005) PMID:15748653
